Relations of Homo sapiens CRIPT in Comparative Toxicogenomics Database, through Pathway Commons
This database curates links between chemicals and genes. Its gene-to-gene pairs are inferred by rule, often only because both genes are linked to the same chemical, so the cited papers may not show a direct effect.

CRIPT has its state changed by AQP7 [PMID 11972053, 32406909]; AQP9 [PMID 11972053, 19341753, 32406909]; AS3MT [PMID 28537708, 32406909]; CTSL [PMID 23968587, 32406909]; GSTO1 [PMID 16930657, 32406909]; PNP [PMID 12928150, 19248796, 32406909]; SLCO1B1 [PMID 16479312, 32406909].
CRIPT is affected by 2-methylcholine [PMID 21179406]; Copper [PMID 24690739]; Lactic Acid [PMID 30851411]; Zinc deficiency [PMID 22171008]; acrylamide [PMID 32763439]; arsenite(3-) [PMID 32406909]; atrazine [PMID 22378314]; benzo[a]pyrene diol epoxide I [PMID 19150397]; bisphenol A [PMID 25047013]; caffeine [PMID 35688186]; copper(II) oxide [PMID 22077320]; copper(II) sulfate [PMID 19549813]; dicrotophos [PMID 28302478]; diethylstilbestrol [PMID 36621641]; disulfiram [PMID 24690739]; doxorubicin [PMID 29803840]; formaldehyde [PMID 23649840]; isobutanol [PMID 29432896]; isotretinoin [PMID 20436886]; ivermectin [PMID 32959892]; leflunomide [PMID 28988120]; methyl methanesulfonate [PMID 23649840]; perfluorooctane-1-sulfonic acid [PMID 25812627, 37528559]; perfluorooctanoic acid [PMID 25812627]; quercetin [PMID 21632981].
CRIPT is affected by urethane [PMID 28818685]; valproic acid [PMID 17292431, 23179753, 25979313, 26272509, 29154799].
CRIPT is in a complex with G3BP1.